Pathway figure: Ergosterol biosynthetic pathway regulatory mechanism contributes to antifungal drug resistance
Paper: Insights into the role of sterol metabolism in antifungal drug resistance: a mini-review. Sunita Tanwar, et al. Front Microbiol. 2024;15(NA). PMC11502366, F2
Candidate Homo sapiens genes, from OCR of the figure and alias matching: DAP, IAPP, DNPEP, HSP90AA1, HSP90B1, TRAP1, HSP90AB1, KCNH6, HMGA1, SYVN1, H1-8, SELL, LAMB3

Caption: (a) Ergosterol biosynthetic pathway regulatory mechanism contributes to antifungal drug resistance. Overabundance of ergosterols may cause HMG-CoA reductase (HMGR) to be degraded via the proteasome, reducing mevalonate synthesis and down-regulating ergosterol biosynthesis. The ER-related degradation (ERAD) pathway mediates the proteasome recognition process of HMGR. The ERAD process primarily initiates HMGR breakdown by HRD1 and the chaperone proteins NSG1 and NSG2 recognizing sterols (Omelchuk et al., 2018). (1) In excessive sterol conditions, the ergosterol pathway, specifically transcription factor UPC2, binds with ergosterol and Hsp90 and stays in the cytosol as a repressed state. (2) Under low ergosterol, dissociation of ergosterol leads to the relocalization of Upc2 from cytosol to the nucleus by nuclear transport proteins such as importins α. transcription factors UPC2 can bind to the SRE of the sterol biosynthesis genes to promote their expression or Activated Upc2 also triggers the expression of the Adr1 transcription factor, which further serves to direct the expression of ergosterol biosynthesis genes. Activation of Upc2 or Adr1-enhanced azole, AmB, and terbinafine resistance in Candida (Shrivastava et al., 2023). (3) Three members of the heme-binding damage resistance proteins (Dap) family—DapA, DapB, and DapC in A. fumigatus modulate cytochrome P450 enzymes Erg5 and Erg11 in a coordinated manner and influence azole susceptibility (Song et al., 2016). (b) Overview of oxysterol binding protein-mediated sterol transport in S. cerevisiae. (1) Osh1 and Osh4p acts as a sterol-PI4P exchanger where it acquires the sterol from the donor membrane (ER) and exchange it for a PI4P at the acceptor membrane (trans-Golgi) and then carries the PI4P back to the donor membrane, completing the exchange cycle (Mochizuki et al., 2022). Sec14 protein is involved in the transport of PI from ER to Golgi. PI4P is converted into PI at the ER by Sac1p, and PI is phosphorylated into PI4P at the trans-Golgi by Pik1p (De Saint-Jean et al., 2011). (2) OSH2 and OSH3 contain the pleckstrin homology (PH) domain in the N-terminal region, the OSBP-related ligand binding domain (ORD) in the C-terminal region, and the (FFAT) motif. These play a part in the counter-transport of ergosterol and PI4P from the ER to the PM and from the PM to the ER, respectively. PI is phosphorylated into PI4P at the PM by Stt1. (3) Lam1p, Lam2p, Lam3p, and Lam4p is involved in retrograde transport of sterol. (4) LAM5 and LAM6 are involved in retrograde transport from ER to mitochondria (Elbaz-Alon et al., 2015; Gatta et al., 2015)
